# TNRC6 adaptor family
Organism: Homo sapiens
Source: HGNC, mainclass

Members (3):
- TNRC6A, TNRC6B, TNRC6C